Organism: Homo sapiens

Steps (the source gives no order; links and order are inferred where one step's product is used by another):

(1) Transport
Reaction: N-cadherin/p120 catenin/beta catenin-gamma catenin/alpha catenin [Golgi apparatus] → N-cadherin/p120 catenin/beta catenin-gamma catenin/alpha catenin [integral to membrane]
Enzyme or catalyst: N-cadherin/Ca2+/p120 catenin/beta catenin-gamma catenin/alpha catenin [cell-cell junction] | KIF5B {active}
Positive regulators: the process microtubule binding
Where:
  N-cadherin/p120 catenin/beta catenin-gamma catenin/alpha catenin = complex of p120 catenin (CTNND1), beta catenin-gamma catenin, N-cadherin (CDH2), alpha catenin (CTNNA1)
  beta catenin-gamma catenin = any of beta catenin (CTNNB1), gamma catenin (JUP)
  N-cadherin/Ca2+/p120 catenin/beta catenin-gamma catenin/alpha catenin = complex of p120 catenin (CTNND1), Ca2+, beta catenin-gamma catenin, N-cadherin (CDH2), alpha catenin (CTNNA1)
Evidence (PubMed): 14610057, 11809840
Leads to: step 2

(2)
Reaction: Ca2+ [extracellular region] + N-cadherin/p120 catenin/beta catenin-gamma catenin/alpha catenin [integral to membrane] → N-cadherin/Ca2+/p120 catenin/beta catenin-gamma catenin/alpha catenin [cell-cell junction]
Positive regulators: the process homophilic cell adhesion
Evidence (PubMed): 3780667, 15226396, 2762814, 12604612, 1639850, 9655503, 7885471, 1837087
Leads to: step 27, step 3, step 20, step 25, step 28, step 1, step 10, step 30, step 13, step 29, step 17, regulation of synapse organization, axon guidance, cortical microtubule organization, synaptic vesicle fusion to presynaptic membrane, protein transport into membrane raft, cardiac muscle tissue morphogenesis, regulation of synaptic plasticity, long-term synaptic potentiation, endothelial cell proliferation, regulation of short-term neuronal synaptic plasticity

(3) Transport with reaction
Reaction: FGFR1 [integral to membrane] → FGFR1 {active} [growth cone]
Enzyme or catalyst: N-cadherin/Ca2+/p120 catenin/beta catenin-gamma catenin/alpha catenin [cell-cell junction]
Positive regulators: the process receptor clustering
Evidence (PubMed): 11571292, 11238727, 17005551, 9052794, 19162191, 8050374
Leads to: step 4, apoptosis

(4)
Reaction: PLCgamma1 (PLCG1) → PLCgamma1 (PLCG1) {active, O4'-phospho-L-tyrosine at 771, O4'-phospho-L-tyrosine at 783, O4'-phospho-L-tyrosine at 1253} [growth cone]
Enzyme or catalyst: FGFR1 {active} [growth cone]
Evidence (PubMed): 9052794, 8050374
Leads to: step 5

(5)
Reaction: PI-4-5-P2 [growth cone] → IP3 + DAG [growth cone]
Enzyme or catalyst: PLCgamma1 (PLCG1) {active, O4'-phospho-L-tyrosine at 771, O4'-phospho-L-tyrosine at 783, O4'-phospho-L-tyrosine at 1253} [growth cone]
Evidence (PubMed): 9052794, 8050374
Leads to: step 6

(6)
Reaction: DAG → 2-AG
Takes place in: growth cone
Enzyme or catalyst: DAGLA-DAGLB {active}
Where:
  DAGLA-DAGLB {active} = any of DAGLB, DAGLA
Evidence (PubMed): 8113807, 8050374
Leads to: step 7

(7)
Reaction: Cannabinoid receptor 1 (CNR1) → Cannabinoid receptor 1 (CNR1) {active}
Takes place in: growth cone
Enzyme or catalyst: 2-AG
Evidence (PubMed): 12578907
Leads to: step 8

(8)
Reaction: voltage-gated calcium channel complex → voltage-gated calcium channel complex {active}
Enzyme or catalyst: Cannabinoid receptor 1 (CNR1) {active} [growth cone]
Evidence (PubMed): 8113807
Leads to: step 9

(9)
Reaction: Ca2+ → Ca2+ [growth cone]
Enzyme or catalyst: voltage-gated calcium channel complex {active}
Evidence (PubMed): 8113807, 12099895, 8050374

(10)
Reaction: PI3K {form 2} → PI3K {active, form 1} [cell-cell junction]
Enzyme or catalyst: N-cadherin/Ca2+/p120 catenin/beta catenin-gamma catenin/alpha catenin [cell-cell junction]
Where:
  PI3K {form 2} = complex of P110-alpha (PIK3CA), PIK3R1
  PI3K {active, form 1} = complex of P110-alpha (PIK3CA), PIK3R1
Evidence (PubMed): 14657280
Leads to: step 11

(11)
Reaction: RAC1/GDP {inactive, form 1} + GTP → RAC1/GTP {active, form 1} [cell-cell junction] + GDP
Enzyme or catalyst: PI3K {active, form 1} [cell-cell junction]
Where:
  RAC1/GDP {inactive, form 1} = complex of Rac1, GDP
  RAC1/GTP {active, form 1} = complex of Rac1, GTP
Evidence (PubMed): 14657280
Leads to: step 14, step 12, lamellipodium assembly

(12) Transport
Reaction: Cortactin (CTTN) [cytoplasm] → Cortactin (CTTN) [cell-cell junction]
Enzyme or catalyst: RAC1/GTP {active, form 1} [cell-cell junction]
Evidence (PubMed): 15383621, 16176974
Leads to: step 21

(13) Transport
Reaction: PIP5K1C [integral to membrane] → PIP5K1C [cell-cell junction]
Enzyme or catalyst: N-cadherin/Ca2+/p120 catenin/beta catenin-gamma catenin/alpha catenin [cell-cell junction]
Evidence (PubMed): 17538019
Leads to: step 14

(14)
Reaction: PIP5K1C → PIP5K1C {active}
Takes place in: cell-cell junction
Enzyme or catalyst: RAC1/GTP {active, form 1}
Evidence (PubMed): 17538019
Leads to: step 15

(15)
Reaction: PI-4-P → PI-4-5-P2 [cell-cell junction]
Enzyme or catalyst: PIP5K1C {active} [cell-cell junction]
Evidence (PubMed): 17538019
Leads to: step 16, regulation of cell-cell adhesion, actin filament polymerization

(16)
Reaction: gelsolin (GSN) → gelsolin (GSN) {active} [cell-cell junction]
Enzyme or catalyst: PI-4-5-P2 [cell-cell junction]
Evidence (PubMed): 17538019
Leads to: regulation of cell-cell adhesion, actin filament polymerization

(17)
Reaction: RhoA/GDP {inactive} + GTP → GDP + RhoA/GTP {active} [cell-cell junction]
Enzyme or catalyst: N-cadherin/Ca2+/p120 catenin/beta catenin-gamma catenin/alpha catenin [cell-cell junction]
Positive regulators: the process adherens junction assembly
Where:
  RhoA/GDP {inactive} = complex of GDP, RHOA
  RhoA/GTP {active} = complex of GTP, RHOA
Evidence (PubMed): 17459003, 12213839
Leads to: step 18, myoblast differentiation

(18)
Reaction: ROCK1 → ROCK1 {active}
Enzyme or catalyst: RhoA/GTP {active} [cell-cell junction]
Evidence (PubMed): 17459003
Leads to: step 19

(19)
Reaction: myosin II complex {form 1} → myosin II complex {active}
Enzyme or catalyst: ROCK1 {active}
Where:
  myosin II complex {form 1} = complex of MYL2 {phosphorylated residue}
  myosin II complex {active} = complex of MYL2 {phosphorylated residue}
Evidence (PubMed): 17459003
Leads to: adherens junction organization

(20)
Reaction: Fer → Fer {active, O4'-phospho-L-tyrosine at 714} [cell-cell junction]
Enzyme or catalyst: N-cadherin/Ca2+/p120 catenin/beta catenin-gamma catenin/alpha catenin [cell-cell junction]
Evidence (PubMed): 15226396, 9786960, 12377785, 16176974
Leads to: step 24, step 21, step 22

(21) Transport with reaction
Reaction: Cortactin (CTTN) [cell-cell junction] → Cortactin (CTTN) {O4'-phospho-L-tyrosine at 421} [cytoplasm]
Enzyme or catalyst: Fer {active, O4'-phospho-L-tyrosine at 714} [cell-cell junction]
Evidence (PubMed): 16176974
Leads to: regulation of cell-cell adhesion

(22)
Reaction: PTP1B (PTPN1) → PTP1B (PTPN1) {active, O4'-phospho-L-tyrosine at 152} [cell-cell junction]
Enzyme or catalyst: Fer {active, O4'-phospho-L-tyrosine at 714} [cell-cell junction]
Evidence (PubMed): 15226396, 9786960, 11106648, 12377785
Leads to: step 23

(23)
Negative regulators: PTP1B (PTPN1) {active, O4'-phospho-L-tyrosine at 152} [cell-cell junction]
Evidence (PubMed): 15226396, 9786960, 8707857

(24)
Reaction: SHP2 (PTPN11) → SHP2 (PTPN11) {active}
Enzyme or catalyst: Fer {active, O4'-phospho-L-tyrosine at 714} [cell-cell junction] | N-cadherin/Ca2+/beta catenin/alpha catenin/p120 catenin/Fer [cell-cell junction]
Where:
  N-cadherin/Ca2+/beta catenin/alpha catenin/p120 catenin/Fer = complex of p120 catenin (CTNND1), Ca2+, N-cadherin (CDH2), alpha catenin (CTNNA1), beta catenin (CTNNB1), Fer {active}
Evidence (PubMed): 19047464

(25)
Reaction: RAC1-CDC42/GDP {inactive} + GTP → GDP + RAC1-CDC42/GTP {active}
Positive regulators: the process adherens junction assembly
Negative regulators: N-cadherin/Ca2+/p120 catenin/beta catenin-gamma catenin/alpha catenin [cell-cell junction]
Where:
  RAC1-CDC42/GDP {inactive} = complex of RAC1-CDC42, GDP
  RAC1-CDC42 = any of Rac1, CDC42
  RAC1-CDC42/GTP {active} = complex of RAC1-CDC42, GTP
Evidence (PubMed): 17459003, 12213839, 10930450
Leads to: step 26

(26)
Reaction: Jnk1 (MAPK8) → Jnk1 (MAPK8) {active, O-phospho-L-threonine at 183, O4'-phospho-L-tyrosine at 185}
Enzyme or catalyst: RAC1-CDC42/GTP {active}
Evidence (PubMed): 12213839, 10930450
Leads to: myoblast differentiation

(27)
Reaction: RAC1/GDP {inactive, form 1} + GTP → GDP + RAC1/GTP {active, form 1} [cell-cell junction]
Enzyme or catalyst: N-cadherin/Ca2+/p120 catenin/beta catenin-gamma catenin/alpha catenin [cell-cell junction]
Evidence (PubMed): 14657280, 16176974
Leads to: regulation of cell-cell adhesion

(28) Transport
Reaction: GLUR2 (GRIA2) → GLUR2 (GRIA2) [dendritic spine]
Enzyme or catalyst: N-cadherin/Ca2+/p120 catenin/beta catenin-gamma catenin/alpha catenin [cell-cell junction]
Evidence (PubMed): 17481398, 16515543, 15034585, 15569714
Leads to: regulation of synapse organization

(29) Transport
Reaction: Connexin 43 (GJA1) → Connexin 43 (GJA1) [cell-cell junction]
Enzyme or catalyst: EB1 (MAPRE1) | N-cadherin/Ca2+/p120 catenin/beta catenin-gamma catenin/alpha catenin [cell-cell junction] | Dynactin 1 (DCTN1)
Positive regulators: the process microtubule plus-end binding
Evidence (PubMed): 12640032, 17289573, 15662031
Leads to: gap junction assembly

(30) Transport
Reaction: Ca2+ [extracellular region] → Ca2+ [cell-cell junction]
Enzyme or catalyst: N-cadherin/Ca2+/p120 catenin/beta catenin-gamma catenin/alpha catenin [cell-cell junction]
Positive regulators: the process calcium channel activity
Evidence (PubMed): 11466312, 11228159, 15247242

(31) Complex assembly
Reaction: GAP43/CaM → GAP43 {O-phospho-L-serine at 41} + CaM
Enzyme or catalyst: Ca2+ [growth cone]
Where:
  GAP43/CaM = complex of GAP43, CaM
Evidence (PubMed): 9852580
Leads to: step 32

(32) Complex assembly
Reaction: Ca2+ [growth cone] + CaM → CaM/Ca2+
Where:
  CaM/Ca2+ = complex of Ca2+, CaM
Evidence (PubMed): 9545083, 9852580
Leads to: step 33

(33)
Reaction: CAMK (CAMK2G) {inactive} → CAMK (CAMK2G) {active}
Enzyme or catalyst: CaM/Ca2+
Evidence (PubMed): 7599959
Leads to: axonogenesis

(34) Complex assembly
Reaction: LRP5 + N-cadherin/p120 catenin/beta catenin/alpha catenin [integral to membrane] + Axin1 → N-cadherin/p120 catenin/beta catenin/alpha catenin/LRP5/Axin1
Where:
  N-cadherin/p120 catenin/beta catenin/alpha catenin = complex of p120 catenin (CTNND1), N-cadherin (CDH2), alpha catenin (CTNNA1), beta catenin (CTNNB1)
  N-cadherin/p120 catenin/beta catenin/alpha catenin/LRP5/Axin1 = complex of p120 catenin (CTNND1), Axin1, N-cadherin (CDH2), alpha catenin (CTNNA1), beta catenin (CTNNB1), LRP5
Evidence (PubMed): 19075000
Leads to: osteoblast differentiation

(35)
Reaction: gelsolin (GSN) → gelsolin (GSN) {active} [cell-cell junction]
Enzyme or catalyst: Ca2+ [cell-cell junction]
Evidence (PubMed): 11228159, 15247242
Leads to: regulation of cell-cell adhesion, actin filament polymerization

(36)
Reaction: Ca2+ [extracellular region] + N-cadherin/p120 catenin/beta catenin/alpha catenin [integral to membrane] → N-cadherin/Ca2+/p120 catenin/beta catenin/alpha catenin [cell-cell junction]
Positive regulators: the process homophilic cell adhesion
Where:
  N-cadherin/Ca2+/p120 catenin/beta catenin/alpha catenin = complex of p120 catenin (CTNND1), Ca2+, N-cadherin (CDH2), alpha catenin (CTNNA1), beta catenin (CTNNB1)
Evidence (PubMed): 9655503, 3780667, 12604612, 2762814

Participating genes (34): AXIN1, CAMK2G, CDC42, CDH2, CNR1, CTNNA1, CTNNB1, CTNND1, CTTN, DAGLA, DAGLB, DCTN1, FER, FGFR1, GAP43, GJA1, GRIA2, GSN, JUP, KIF5B, LRP5, MAPK8, MAPRE1, MYL2, P62158, PIK3CA, PIK3R1, PIP5K1C, PLCG1, PTPN1, PTPN11, RAC1, RHOA, ROCK1

These steps make up the pathway: N-cadherin signaling events
NCI-Nature Pathway Interaction Database ncadherinpathway

Outcomes:
- actin filament polymerization: positive regulators: gelsolin (GSN) {active}
- actin filament polymerization: positive regulators: PI-4-5-P2
- apoptosis: negative regulators: FGFR1 {active}
- lamellipodium assembly: positive regulators: RAC1/GTP {active, form 1}
- endothelial cell proliferation: positive regulators: N-cadherin/Ca2+/p120 catenin/beta catenin-gamma catenin/alpha catenin
- axon guidance: positive regulators: N-cadherin/Ca2+/p120 catenin/beta catenin-gamma catenin/alpha catenin
- regulation of synapse organization: positive regulators: N-cadherin/Ca2+/p120 catenin/beta catenin-gamma catenin/alpha catenin
- regulation of synapse organization: positive regulators: GLUR2 (GRIA2)
- synaptic vesicle fusion to presynaptic membrane: positive regulators: N-cadherin/Ca2+/p120 catenin/beta catenin-gamma catenin/alpha catenin
- regulation of short-term neuronal synaptic plasticity: positive regulators: N-cadherin/Ca2+/p120 catenin/beta catenin-gamma catenin/alpha catenin
- axonogenesis: positive regulators: CAMK (CAMK2G) {active}
- regulation of synaptic plasticity: positive regulators: N-cadherin/Ca2+/p120 catenin/beta catenin-gamma catenin/alpha catenin
- gap junction assembly: positive regulators: Connexin 43 (GJA1)
- myoblast differentiation: positive regulators: RhoA/GTP {active}
- myoblast differentiation: negative regulators: Jnk1 (MAPK8) {active, O-phospho-L-threonine at 183, O4'-phospho-L-tyrosine at 185}
- long-term synaptic potentiation: positive regulators: N-cadherin/Ca2+/p120 catenin/beta catenin-gamma catenin/alpha catenin
- protein transport into membrane raft: positive regulators: N-cadherin/Ca2+/p120 catenin/beta catenin-gamma catenin/alpha catenin
- osteoblast differentiation: negative regulators: N-cadherin/p120 catenin/beta catenin/alpha catenin/LRP5/Axin1
- cardiac muscle tissue morphogenesis: positive regulators: N-cadherin/Ca2+/p120 catenin/beta catenin-gamma catenin/alpha catenin
- regulation of cell-cell adhesion: positive regulators: Cortactin (CTTN) {O4'-phospho-L-tyrosine at 421}
- regulation of cell-cell adhesion: positive regulators: RAC1/GTP {active, form 1}
- regulation of cell-cell adhesion: positive regulators: PI-4-5-P2
- regulation of cell-cell adhesion: positive regulators: gelsolin (GSN) {active}
- cortical microtubule organization: positive regulators: N-cadherin/Ca2+/p120 catenin/beta catenin-gamma catenin/alpha catenin
- adherens junction organization: positive regulators: myosin II complex {active}